Pathway figure: Expanding the uses of genome‐scale models with protein structures
Paper: Expanding the uses of genome‐scale models with protein structures. Nathan Mih, et al. Mol Syst Biol. 2019 Nov;15(11):e8601. PMC6880182, F1

Caption: (A) Detailed physicochemical and spatial properties of the structural proteome enable the use of protein structures as an “omics” data source. This additional information has been utilized for downstream data science analyses and advanced metabolic modeling simulations incorporating residue‐level measurements for applications such as stress‐specific simulations. (B) A better understanding of functional assignments of proteins based on their structures leads to improved genome‐scale models, which better predict protein abundances in different conditions. Currently available structural determination techniques lead to visualizations of intricate protein complexes and their place within the cell, leading to potential realistic models of whole cells that reflect these environmental conditions. (C) Classical analyses of protein fold usage in the context of metabolic networks add an additional level of functional understanding to the network. The analysis of how folds are distributed within a network, and between strains or species, answers questions about the patterns we observe in metabolic pathway evolution. (D) In silico molecular modeling tools enable residue‐level predictions of mutations or post‐translational modifications that can then be used to modulate changes within a metabolic network, leading to an understanding of the global effect of small changes upon an entire cell. (E) Large‐scale analyses of sequence variation mapped to structure can uncover how small differences in protein structure potentially lead to metabolic changes within different strains of an organism. Furthermore, these small differences are crucial to finding regions in proteins that may cause undesirable pharmacogenomic interactions and can be crucial in the drug design process. As an extension of this, enzyme engineers can utilize this information to understand where highly variable regions of proteins are, to design more targeted libraries in the engineering cycle. (F) The interactions between proteins and the other components of the cell have only now been characterized at a large scale. Previously, interactions such as protein–ligand binding events have largely been limited to those directly involved in catalysis and studied by enzymatic assays. A large‐scale understanding of all small molecule interactions with proteins inside a cell adds yet another “interactome” to systems biology models, uncovering competitive and non‐competitive interactions that regulate processes alongside the transcriptome. Beyond these, protein–protein, protein–DNA, and gene–metabolome interaction data sets all contribute to our better understanding of the cell, but require a scaffold on which data need to be mapped.
